Relations of Homo sapiens NCOR1P1 in Comparative Toxicogenomics Database, through Pathway Commons

NCOR1P1 is affected by benzo[e]pyrene [PMID 30157460]; butanal [PMID 30002397]; heptanal [PMID 30002397]; hexanal [PMID 30002397]; methapyrilene [PMID 30157460]; nonanal [PMID 30002397]; octanal [PMID 30002397]; paracetamol [PMID 29067470]; pentanal [PMID 30002397]; propanal [PMID 30002397]; valproic acid [PMID 29154799].